MNXR155863: DM 7dhchol(c)

Reaction: 7-Dehydrocholic acid [side 1] = 7-Dehydrocholic acid [side 2]
Mass and charge balanced. Transport between compartments.
Compounds:
- 7-Dehydrocholic acid (MNXM1092011; biggM:7dhchol)

The same reaction in each source database:
- BiGG DM_7dhchol_c (DM 7dhchol(c)): 7-Dehydrocholic acid; 7-Oxodeoxycholic acid; 7oxo-3alpha,12alpha-Dihydroxy-5beta-cholan-24-oic acid [model boundary] = 7-Dehydrocholic acid; 7-Oxodeoxycholic acid; 7oxo-3alpha,12alpha-Dihydroxy-5beta-cholan-24-oic acid [cytosol]
- BiGG EX_7dhchol_e (EX 7dhchol(e)): 7-Dehydrocholic acid; 7-Oxodeoxycholic acid; 7oxo-3alpha,12alpha-Dihydroxy-5beta-cholan-24-oic acid [model boundary] = 7-Dehydrocholic acid; 7-Oxodeoxycholic acid; 7oxo-3alpha,12alpha-Dihydroxy-5beta-cholan-24-oic acid [extracellular]
